Relations of Homo sapiens KLF14 in Comparative Toxicogenomics Database, through Pathway Commons
This database curates links between chemicals and genes. Its gene-to-gene pairs are inferred by rule, often only because both genes are linked to the same chemical, so the cited papers may not show a direct effect.

KLF14 is affected by CGP 52608 [PMID 28238834]; Resveratrol [PMID 23557933]; aflatoxin B1 [PMID 27153756]; benzo[a]pyrene [PMID 27901495]; iron dichloride [PMID 35984750]; valproic acid [PMID 29154799].
KLF14 is in a complex with RORA.